A KEGG BRITE hierarchy (part 1 of 2)

## Chemicals
D04797 Zinc oxide starch powder
D01170 Zinc oxide ointment
D00214 Actinomycin D
D01911 Aclarubicin hydrochloride
D01248 Acrinol hydrate
------ Acrinol and zinc oxide ointment
D05347 Acrinol and zinc oxide oil
------ Compound acrinol and zinc oxide oil
D00238 Azathioprine
D00238 Azathioprine tablets
D00102 Nitrous oxide
D00222 Aciclovir
D00222 Aciclovir tablets
D00222 Aciclovir granules
D00222 Aciclovir syrup
D00222 Aciclovir for syrup
D00222 Aciclovir injection
D00222 Aciclovir for injection
D00222 Aciclovir ophthalmic oinment
D00222 Aciclovir ointment
D02134 Azithromycin hydrate
D00199 Ajmaline
D00199 Ajmaline tablets
D00517 Amyl nitrite
D00018 Ascorbic acid
D00018 Ascorbic acid powder
D00018 Ascorbic acid injection
D04909 Ascorbic acid and calcium pantothenate tablets
D00240 Aztreonam
D00240 Aztreonam for injection
D00013 L-Aspartic acid
D00109 Aspirin
D00109 Aspirin tablets
D05181 Aspirin aluminum
D02504 Aspoxicillin hydrate
D00218 Acetazolamide
D00999 Acetylcholine chloride for injection
D00221 Acetylcysteine
D00217 Acetaminophen
D00219 Acetohexamide
D00597 Acebutolol hydrochloride
D01582 Acemetacin
D01582 Acemetacin tablets
D01582 Acemetacin capsules
D00659 Azelastine hydrochloride
D00659 Azelastine hydrochloride granules
D01145 Azelnidipine
D01145 Azelnidipine tablets
D01323 Azosemide
D01323 Azosemide tablets
D00235 Atenolol
D02258 Atorvastatin calcium hydrate
D02258 Atorvastatin calcium tablets
D00095 Adrenaline
D00095 Adrenaline solution
D00095 Adrenaline injection
D02069 Atropine sulfate hydrate
D02069 Atropine sulfate injection
D00960 Anastrozole
D00960 Anastrozole tablets
D06816 Arsenical paste
D01326 Aprindine hydrochloride
D01326 Aprindine hydrochloride capsules
D01638 Afloqualone
D03445 Opium alkaloids hydrochlorides
D03445 Opium alkaloids hydrochlorides injection
D03863 Opium alkaloids and atropine injection
D03866 Opium alkaloids and scopolamine injection
D03866 Weak opium alkaloids and scopolamine injection
D00777 Amantadine hydrochloride
D00636 Amiodarone hydrochloride
D00636 Amiodarone hydrochloride tablets
D00865 Amikacin sulfate
D00865 Amikacin sulfate injection
D00865 Amikacin sulfate for injection
D02240 Amidotrizoic acid
D01940 Meglumine sodium amidotrizoate injection
D00809 Amitriptyline hydrochloride
D00809 Amitriptyline hydrochloride tablets
D00552 Ethyl aminobenzoate
D05429 Aminophylline hydrate
D05429 Aminophylline injection
D00203 Amphotericin B
D00203 Amphotericin B tablets
D00203 Amphotericin B syrup
D00203 Amphotericin B for injection
D00615 Amlodipine besylate
D00615 Amlodipine besylate tablets
D00615 Amlodipine besilate orally disintegrating tablets
D00228 Amoxapine
D00229 Amoxicillin hydrate
D00229 Amoxicillin capsules
D01469 Amosulalol hydrochloride
D01469 Amosulalol hydrochloride tablets
D00555 Amobarbital
D01900 Alacepril
D01900 Alacepril tablets
D00012 L-Alanine
D02245 Alimemazine tartrate
D02059 Sodium bisulfite
------ Dried sodium sulfite
D00181 Argatroban hydrate
D02982 L-Arginine
D01126 L-Arginine hydrochloride
D01126 L-Arginine hydrochloride injection
D02033 Aldioxa
D02033 Aldioxa tablets
D02033 Aldioxa granules
D00225 Alprazolam
D01182 Alprenolol hydrochloride
D00180 Alprostadil
D00180 Alprostadil injection
D02705 Alprostadil alfadex
D01523 Arbekacin sulfate
D01523 Arbekacin sulfate injection
D01513 Alminoprofen
D01513 Alminoprofen tablets
D00939 Alendronate sodium hydrate
D00939 Alendronate sodium tablets
D00939 Alendronate sodium injection
D01830 Arotinolol hydrochloride
D00224 Allopurinol
D00224 Allopurinol tablets
D00038 Benzoic acid
D02277 Sodium benzoate
D02409 Caffeine and sodium benzoate
D01138 Benzyl benzoate
D01776 Antipyrine
D06439 Dental antiformin
D00204 Anhydrous ampicillin
D01251 Ampicillin hydrate
D02119 Ampicillin sodium
D02119 Ampicillin sodium for injection
D02065 Ampicillin sodium and sulbactam sodium for injection
D01397 Ampiroxicam
D01397 Ampiroxicam capsules
D01001 Ambenonium chloride
D04594 Ammonia water
D01828 Amlexanox
D01828 Amlexanox tablets
D00024 Sulfur
D04811 Sulfur and camphor lotion
------ Sulfur, salicylic acid and thianthol ointment
D01258 Iotalamic acid
D03603 Sodium iotalamate injection
D01999 Meglumine iotalamate injection
D01388 Iotroxic acid
D01797 Iopamidol
D01797 Iopamidol injection
D01817 Iohexol
D01817 Iohexol injection
D04493 Ichthammol
D01892 Ethyl icosapentate
D01892 Ethyl icosapentate capsules
D01826 Isepamicin sulfate
D01826 Isepamicin sulfate injection
D01748 Isoxsuprine hydrochloride
D01748 Isoxsuprine hydrochloride tablets
D00347 Isosorbide
D00346 Isoniazid
D00346 Isoniazid tablets
D00346 Isoniazid injection
D00545 Isoflurane
D02150 l-Isoprenaline hydrochloride
D00137 Isopropanol
D01380 Isopropylantipyrine
D12530 Isomalt hydrate
D00065 L-Isoleucine
D04958 L-Isoleucine, L-Leucine and L-Valine granules
D01747 Idarubicin hydrochloride
D01747 Idarubicin hydrochloride for injection
------ Isosorbide mononitrate 70% / Lactose 30%
D00630 Isosorbide mononitrate tablets
D00342 Idoxuridine
D00342 Idoxuridine ophthalmic solution
D00350 Itraconazole
D01445 Ifenprodil tartrate
D01445 Ifenprodil tartrate tablets
D01445 Ifenprodil tartrate fine granules
D01385 Ibudilast
D00126 Ibuprofen
D01112 Ibuprofen piconol
D01122 Ibuprofen piconol ointment
D01122 Ibuprofen piconol cream
D02212 Ipratropium bromide hydrate
D01338 Ipriflavone
D01338 Ipriflavone tablets
D01549 Imidapril hydrochloride
D01549 Imidapril hydrochloride tablets
D00815 Imipramine hydrochloride
D00815 Imipramine hydrochloride tablets
D00206 Imipenem hydrate
D00344 Imipenem and cilastatin for injection
D01061 Irinotecan hydrochloride
D01061 Irinotecan hydrochloride injection
D01658 Irsogladine maleate
D01658 Irsogladine maleate tablets
D01658 Irsogladine maleate fine granules
D00523 Irbesartan
D00523 Irbesartan tablets
D10243 Irbesartan and amlodipine besilate tablets
D01563 Indigocarmine
D01563 Indigocarmine injection
D03230 Insulin human (genetical recombination)
D03230 Insulin human (genetical recombination) injection
D04547 Isophane insulin human (genetical recombination) injectable aqueous suspension
D08080 Biphasic isophane insuline human (genetical recombination) injectable aqueous suspension
D04475 Insulin aspart (genetical recombination)
D03250 Insulin glargine (genetical recombination)
D03250 Insulin glargine (genetical recombination) injection
D00345 Indapamide
D00345 Indapamide tablets
D03305 Interferon alfa (NAMALWA)
D03305 Interferon alfa (NAMALWA) injection
D01958 Indenolol hydrochloride
D00141 Indometacin
D00141 Indometacin capsules
D00141 Indometacin suppositories
D05182 Influenza HA vaccine
D00087 Ubenimex
D00087 Ubenimex capsules
D01333 Urapidil
D05183 Ulinastatin
D00734 Ursodeoxycholic acid
D00734 Ursodeoxycholic acid tablets
D00734 Ursodeoxycholic acid granules
D03341 Urokinase
D01991 Ecabet sodium hydrate
D01991 Ecabet sodium granules
D02193 Ecothiopate iodide
D00311 Estazolam
D01953 Estradiol benzoate
D01953 Estradiol benzoate injection (aqueous suspension)
D00185 Estriol
D00185 Estriol tablets
D00185 Estriol injection (aqueous suspension)
D00313 Etacrynic acid
D00313 Etacrynic acid tablets
D06542 Ethanol
D00068 Anhydrous ethanol
D04855 Ethanol for disinfection
D01552 Edaravone
D01552 Edaravone injection
D00878 Ethambutol hydrochloride
D00591 Ethionamide
D01514 Etizolam
D01514 Etizolam tablets
D01514 Etizolam fine granules
D00314 Etidronate disodium
D00314 Etidronate disodium tablets
D00554 Ethinylestradiol
D00554 Ethinylestradiol tablets
D01559 Ethyl L-cysteine hydrochloride
D04091 Ethylcellulose
D02205 Ethylmorphine hydrochloride hydrate
D01573 Etilefrine hydrochloride
D01573 Etilefrine hydrochloride tablets
D01114 Ethylenediamine
D03943 Calcium sodium edetate hydrate
D01802 Disodium edetate hydrate
D01772 Ether
D06440 Anesthetic ether
D01466 Ethenzamide
D00539 Ethosuximide
D00315 Etodolac
D00125 Etoposide
D00994 Edrophonium chloride
D00994 Edrophonium chloride injection
D00621 Enalapril maleate
D00621 Enalapril maleate tablets
D05461 Enoxacin hydrate
D01478 Ebastine
D01478 Ebastine tablets
D01478 Ebastine orally disintegrating tablets
D01688 Epalrestat
D01688 Epalrestat tablets
D01394 Epirizole
D02214 Epirubicin hydrochloride
D01386 Ephedrine hydrochloride
D01386 Ephedrine hydrochloride tablets
D01386 10% Ephedrine hydrochloride powder
D01386 Ephedrine hydrochloride injection
D01115 Eplerenone
D01115 Eplerenone tablets
D01671 Eperisone hydrochloride
D03231 Epoetin alfa (genetical recombination)
D03232 Epoetin beta (genetical recombination)
D02249 Emedastine difumarate
D02249 Emedastine difumarate extended-release capsules
D01353 Emorfazone
D01353 Emorfazone tablets
D00140 Erythromycin
D00140 Erythromycin enteric-coated tablets
D01361 Erythromycin ethylsuccinate
D02184 Erythromycin stearate
D02009 Erythromycin lactobionate
D03287 Elcatonin
D00187 Ergocalciferol
D00679 Ergotamine tartrate
D01163 Ergometrine maleate
D01163 Ergometrine maleate tablets
D01163 Ergometrine maleate injection
D02058 Zinc chloride
D02107 Indium (111In) chloride injection
D02060 Potassium chloride
D02256 Calcium chloride hydrate
D02256 Calcium chloride injection
D02402 Thallium (201Tl) chloride injection
D02056 Sodium chloride
D02056 10% Sodium chloride injection
D02057 Hydrochloric acid
D04390 Dilute hydrochloric acid
D04390 Hydrochloric acid lemonade
D00781 Entacapone
D00781 Entacapone tablets
D03278 Enviomycin sulfate
D00543 Enflurane
D01278 Oxazolam
D01815 Oxapium iodide
D00463 Oxaprozin
D05462 Oxycodone hydrochloride hydrate
D02175 Compound oxycodone injection
D03872 Compound oxycodone and atropine injection
D01596 Oxytetracycline hydrochloride
D00089 Oxytocin
D00089 Oxytocin injection
D00008 Oxydol
D00722 Oxybutynin hydrochloride
D01768 Oxybuprocaine hydrochloride
D00490 Oxymetholone
D01152 Oxethazaine
D01806 Oxprenolol hydrochloride
D01684 Ozagrel sodium
D01684 Ozagrel sodium injection
D01684 Ozagrel sodium for injection
D05089 Freeze-dried live attenuated mumps vaccine
D00453 Ofloxacin
D00455 Omeprazole
D00455 Omeprazole enteric-coated tablets
D00237 Auranofin
D00237 Auranofin tablets
D00685 Orciprenaline sulfate
D01204 Olmesartan medoxomil
D01204 Olmesartan medoxomil tablets
D01192 Olopatadine hydrochloride
D01192 Olopatadine hydrochloride tablets
D02546 Kainic acid hydrate
------ Kainic acid and santonin powder
D03244 Kaolin
D00589 Gatifloxacin hydrate
D00589 Gatifloxacin ophthalmic solution
D05189 Sodium pertechnetate (99mTc) injection
D00114 Fructose
D00114 Fructose injection
D01804 Cadralazine
D01804 Cadralazine tablets
D00866 Kanamycin monosulfate
D03262 Kanamycin sulfate
D00528 Anhydrous caffeine
D01453 Caffeine hydrate
------ Capsules
D04481 Hypromellose capsules
D05363 Pullulan capsules
D00251 Captopril
D01672 Gabexate mesilate
D00987 Cabergoline
D02053 Potassium permanganate
D01766 Camostat mesilate
D03345 beta-Galactosidase (Aspergillus)
D03346 beta-Galactosidase (Penicillium)
D03330 Kallidinogenase
D04810 Potash soap
D00249 Calcitonin salmon
D00599 Carteolol hydrochloride
D01525 Carbazochrome sodium sulfonate hydrate
D00252 Carbamazepine
D00558 Carbidopa hydrate
D00255 Carvedilol
D00255 Carvedilol tablets
D00175 L-Carbocisteine
D00175 L-Carbocisteine tablets
D01363 Carboplatin
D01363 Carboplatin injection
D07622 Carmellose
D03400 Carmellose calcium
D01544 Carmellose sodium
D03608 Croscarmellose sodium
D01560 Carumonam sodium
D01784 Carmofur
D00626 Candesartan cilexetil
D00626 Candesartan cilexetil tablets
D07569 Candesartan cilexetil and anmlodipine besylate tablets
D09196 Candesartan cilexetil and hydrochlorothiadide tablets
D03333 Saccharated pepsin
D06392 d-Camphor
D00098 dl-Camphor
D03578 Cod liver oil
D01943 Potassium canrenoate
D00061 Xylitol
D00061 Xylitol injection
D02269 Kitasamycin
D01614 Acetylkitasamycin
D02000 Kitasamycin tartrate
D00459 Quinapril hydrochloride
D00459 Quinapril hydrochloride tablets
D02272 Quinidine sulfate hydrate
D01663 Quinine ethyl carbonate
D02261 Quinine hydrochloride hydrate
D02262 Quinine sulfate hydrate
D05248 Freeze-dried inactivated tissue culture ravies vaccine
D00992 Sodium aurothiomalate
D00337 Guaifenesin
D00605 Guanabenz acetate
D04382 Guanethidine sulfate
D01610 Potassium guaiacolsulfonate
D00458 Quetiapine fumarate
D00458 Quetiapine fumarate tablets
D00458 Quetiapine fumarate fine granules
D00037 Anhydrous citric acid
D01222 Citric acid hydrate
D01936 Gallium citrate (67Ga) injection
D01781 Sodium citrate hydrate
D01781 Diagnostic sodium citrate solution
D01781 Sodium citrate injection for transfusion
D02370 Potassium clavulanate
D00276 Clarithromycin
D00276 Clarithromycin tablets
D00276 Clarithromycin for syrup
D01599 Gliclazide
D00011 Glycine
D00028 Glycerin
D00028 Concentrated glycerin
D04809 Glycerin and potash solution
D01300 Clinofibrate
D00336 Glibenclamide
D05354 Absorptive ointment
D05237 Hydrophilic ointment
D00593 Glimepiride
D00593 Glimepiride tablets
D02132 Clindamycin hydrochloride
D02132 Clindamycin hydrochloride capsules
D01073 Clindamycin phosphate
D01073 Clindamycin phosphate injection
D00116 Glucagon (genetical recombination)
D05463 Calcium gluconate hydrate
D00014 Glutathione
D00015 L-Glutamine
D00007 L-Glutamic acid
D01960 Cresol
D06416 Cresol solution
D06417 Saponated cresol solution
D01742 Clebopride malate
D00666 Clemastine fumarate
D02371 Clocapramine hydrochloride hydrate
D02231 Cloxacillin sodium hydrate
D01268 Cloxazolam
D02169 Croconazole hydrochloride
D03609 Crospovidone
D01328 Clotiazepam
D01328 Clotiazepam tablets
D00282 Clotrimazole
D00280 Clonazepam
D00280 Clonazepam tablets
D00280 Clonazepam fine granules
D00604 Clonidine hydrochloride
D00769 Clopidogrel sulfate
D00769 Clopidogrel sulfate tablets
D00279 Clofibrate
D00279 Clofibrate capsules
D01389 Clofedanol hydrochloride
D01272 Clobetasol propionate
D01609 Cloperastine Hydrochloride
D01569 Cloperastine fendizoate
D01569 Cloperastine fendizoate tablets
D00962 Clomifene citrate
D00962 Clomifene citrate tablets
D00811 Clomipramine hydrochloride
D00811 Clomipramine hydrochloride tablets
D05252 Sodium chromate (51Cr) injection
D00526 Sodium cromoglicate
D00694 Clorazepate dipotassium
D00694 Clorazepate dipotassium capsules
D00104 Chloramphenicol
D02185 Chloramphenicol sodium succinate
D04106 Chloramphenicol and colistin sodium methanesulfonate ophthalmic solution
D01072 Chloramphenicol palmitate
D00267 Chlordiazepoxide
D00267 Chlordiazepoxide tablets
D00267 Chlordiazepoxide powder
D00665 Chlorpheniramine maleate
D00665 Chlorpheniramine maleate tablets
D00665 Chlorpheniramine maleate powder
D00665 Chlorpheniramine maleate injection
D00668 d-Chlorpheniramine maleate
D00770 Chlorphenesin carbamate
D00770 Chlorphenesin carbamate tablets
D00271 Chlorpropamide
D00271 Chlorpropamide tablets
D00789 Chlorpromazine hydrochloride
D00789 Chlorpromazine hydrochloride tablets
D00789 Chlorpromazine hydrochloride injection
D01345 Chlorhexidine hydrochloride
D00858 Chlorhexidine gluconate solution
D01299 Chlormadinone acetate
D01942 Chlorobutanol
D06521 Light anhydrous silicic acid
D03236 Synthetic aluminum silicate
D03237 Natural aluminum silicate
D07419 Magnesium aluminosilicate
D03242 Magnesium aluminometasilicate
D04839 Magnesium silicate
D00711 Ketamine hydrochloride
D00351 Ketoconazole
D00351 Ketoconazole solution
D00351 Ketoconazole lotion
D00351 Ketoconazole cream
D01332 Ketotifen fumarate
D00132 Ketoprofen
D00163 Chenodeoxycholic acid
D01529 Gefarnate
D01977 Gefitinib
D01063 Gentamicin sulfate
D01063 Gentamicin sulfate injection
D01063 Gentamicin sulfate ophthalmic solution
D01063 Gentamicin sulfate ointment
------ Hydrogenated oil
D01012 Dried thyroid
D04380 Dried yeast
D02182 Cocaine hydrochloride
D02101 Codeine phosphate hydrate
D02101 Codeine phosphate tablets
D02101 1% Codeine phosphate powder
D02101 10% Codeine phosphate powder
D03267 Gonadorelin acetate
------ Copovidone
D02049 Colistin sodium methanesulfonate
D02138 Colistin sulfate
D00973 Cortisone acetate
D00570 Colchicine
D00188 Cholecalciferol
D01934 Colestimide
D01934 Colestimide tablets
D01934 Colestimide granules
D00040 Cholesterol
D00877 Cycloserine
D00010 Acetic acid
D00010 Glacial acetic acid
D01779 Sodium acetate hydrate
D01085 Saccharin
D02192 Saccharin sodium hydrate
D01727 Chlorinated lime
D00448 Salazosulfapyridine
D00097 Salicylic acid
D00097 Salicylic acid spirit
------ Compound salicylic acid spirit
D00097 Salicylic acid adhesive plaster
------ Salicylated alum powder
D00566 Sodium salicylate
D01087 Methyl salicylate
------ Compound methyl salicylate spirit
D01547 Zaltoprofen
D01547 Zaltoprofen tablets
D00683 Salbutamol sulfate
D01624 Sarpogrelate hydrochloride
D01624 Sarpogrelate hydrochloride tablets
D01624 Sarpogrelate hydrochloride fine granules
D01170 Zinc oxide
D01679 Calcium oxide
D01931 Titanium oxide
D01167 Magnesium oxide
D02106 Arsenic trioxide
D00003 Oxygen
D00154 Santonin
D03329 Diastase
------ Diastase and sodium bicarbonate powder
------ Compound diastase and sodium bicarbonate powder
D00293 Diazepam
D00293 Diazepam tablets
D00123 Cyanamide
D00166 Cyanocobalamin
D00166 Cyanocobalamin injection
D00803 Diethylcarbamazine citrate
D00803 Diethylcarbamazine citrate tablets
D01334 Ciclacillin
D02137 Dicloxacillin sodium hydrate
D00184 Ciclosporin
D00904 Diclofenac sodium
D00904 Diclofenac sodium suppositories
D01002 Cyclopentolate hydrochloride
D00287 Cyclophosphamide hydrate
D00287 Cyclophosphamide tablets
D00298 Digoxin
D00298 Digoxin tablets
D00298 Digoxin injection
D01642 Bismuth subnitrate
D01228 Distigmine bromide
D01228 Distigmine bromide tablets
D03636 L-Cystine
D00026 L-Cysteine
D02326 L-Cysteine hydrochloride hydrate
D00275 Cisplatin
D00131 Disulfiram
D00303 Disopyramide
D06645 Sitagliptin phosphate hydrate
D06645 Sitagliptin phosphate tablets
D00168 Cytarabine
D00057 Citicoline
D00413 Zidovudine
D01217 Dydrogesterone
D01217 Dydrogesterone tablets
D00872 Cinoxacin
D00872 Cinoxacin capsules
D00081 Dinoprost
D02211 Dihydroergotamine mesilate
D02268 Dihydroergotoxine mesilate
D01481 Dihydrocodeine phosphate
D01481 1% dihydrocodeine phosphate powder
D01481 10% dihydrocodeine phosphate powder
D00302 Dipyridamole
D01318 Difenidol hydrochloride
D00300 Diphenhydramine
D00669 Diphenhydramine hydrochloride
------ Diphenhydramine and bromovalerylurea powder
------ Diphenhydramine, phenol and zinc oxide liniment
D02220 Dibucaine hydrochloride
D03925 Freeze-dried diphtheria antitoxin, equine
D03926 Diphtheria toxoid
D03927 Adsorbed diphtheria toxoid for adult use
D05257 Adsorbed diphtheria-tetanus combined toxoid
D01764 Diflucortolone valerate
D00186 Ciprofloxacin
D02216 Ciprofloxacin hydrochloride hydrate
D02234 Cyproheptadine hydrochloride
D01327 Diflorasone diacetate
D01753 Dibekacin sulfate
D01753 Dibekacin sulfate ophthalmic solution
D01918 Sivelestat sodium hydrate
D01918 Sivelestat sodium for injection
D01455 Cibenzoline succinate
D01455 Cibenzoline succinate tablets
D00295 Cimetidine
D01506 Dimemorfan phosphate
D00167 Dimercaprol
D00167 Dimercaprol injection
D00520 Dimenhydrinate
D00520 Dimenhydrinate tablets
D01398 Bismuth subgallate
D01607 Dimorpholamine
D01607 Dimorpholamine injection
D01731 Potassium bromide
D02055 Sodium bromide
D00103 Tartaric acid
D01730 Silver nitrate
D01730 Silver nitrate ophthalmic solution
D00516 Isosorbide dinitrate
D00516 Isosorbide dinitrate tablets
D01235 Josamycin
D01235 Josamycin tablets
D05351 Josamycin propionate
D01069 Cilazapril hydrate
D01069 Cilazapril tablets
D02194 Cilastatin sodium
D02631 Dilazep dihydrochloride hydrate
D00616 Diltiazem hydrochloride
D00616 Diltiazem hydrochloride extended-release capsules
D01173 Cilnidipine
D01173 Cilnidipine tablets
D01896 Cilostazol
D01896 Cilostazol tablets
D01965 Silodosin
D01965 Silodosin tablets
D01965 Silodosin orally disintegrating tablets
D00434 Simvastatin
D00434 Simvastatin tablets
D00001 Water
D00001 Purified water
D00001 Purified water in containers
D00001 Sterile purified Water in containers
D00001 Water for injection
D00001 Sterile water for injection in containers
D02416 Dried aluminum hydroxide gel
D02416 Dried aluminum hydroxide gel fine granules
D01168 Potassium hydroxide
D01083 Calcium hydroxide
D01169 Sodium hydroxide
D02275 Suxamethonium chloride hydrate
D02275 Suxamethonium chloride injection
D02275 Suxamethonium chloride for injection
D00446 Sucralfate hydrate
D02071 Scopolamine hydrobromide hydrate
D01924 Stearyl alcohol
D00119 Stearic acid
D03310 Calcium stearate
D01542 Polyoxyl 40 stearate
D02189 Magnesium stearate
D01350 Streptomycin sulfate
D01350 Streptomycin sulfate for injection
D02420 Acetylspiramycin
D00443 Spironolactone
D00443 Spironolactone tablets
D00869 Spectinomycin hydrochloride hydrate
D00869 Spectinomycin hydrochloride for injection
D00120 Sulindac
D01668 Sultamicillin tosilate hydrate
D01668 Sultamicillin tosilate tablets
D01787 Sultiame
D02223 Sulbactam sodium
D01226 Sulpiride
D01226 Sulpiride tablets
D01226 Sulpiride capsules
D01762 Sulpyrine hydrate
D01762 Sulpyrine injection
D00433 Sulfadiazine silver
D00870 Sulfamethizole
D00447 Sulfamethoxazole
D05023 Sulfamonomethoxine hydrate
D00450 Sulfisoxazole
D01489 Sulbenicillin sodium
D02210 Sulfobromophthalein sodium
D02210 Sulfobromophthalein sodium injection
D02692 Human menopausal gonadotrophin
D06457 Human chorionic gonadotrophin
D06457 Human chorionic gonadotrophin for injection
D05352 Isotonic sodium chloride solution
D05260 Petroleum benzin
D00099 Cetanol
D00664 Cetirizine hydrochloride
D00664 Cetirizine hydrochloride tablets
D03292 Cetotiamine hydrochloride hydrate
D02266 Cetraxate hydrochloride
D00256 Cefaclor
D00256 Cefaclor capsules
D00256 Cefaclor combination granules
D00256 Cefaclor fine granules
D00905 Cefazolin sodium
D02226 Cefazolin sodium hydrate
D00905 Cefazolin sodium for injection
D02711 Cefatrizine propylene glycolate
D02711 Cefatrizine propylene glycolate for syrup
D00257 Cefadroxil
D00257 Cefadroxil capsules
D00257 Cefadroxil for syrup
D00263 Cefalexin
D00263 Cefalexin capsules
D00263 Cefalexin combination granules
D00263 Cefalexin for syrup
D00907 Cefalotin sodium
D00907 Cephalothin sodium for injection
D07640 Cefixime hydrate
D07640 Cefixime capsules
D07640 Cefixime fine granules
D01157 Cefepime dihydrochloride hydrate
D01157 Cefepime dihydrochloride for injection
D01863 Cefodizime sodium
D02233 Cefozopran hydrochloride
D02233 Cefozopran hydrochloride for injection
D00919 Cefotaxime sodium
D01819 Cefotiam hydrochloride
D01819 Cefotiam hydrochloride for injection
D01415 Cefotiam hexetil hydrochloride
D00260 Cefotetan
D00918 Cefoperazone sodium
D00918 Cefoperazone sodium for injection
D08772 Cefoperazone sodium and sulbactam sodium for injection
D01680 Cefcapene pivoxil hydrochloride hydrate
D01680 Cefcapene pivoxil hydrochloride tablets
D01680 Cefcapene pivoxil hydrochloride fine granules
D01628 Cefditoren pivoxil
D01628 Cefditoren pivoxil tablets
D01628 Cefditoren pivoxil fine granules
D00917 Cefdinir
D00917 Cefdinir capsules
D00917 Cefdinir fine granules
D02005 Cefsulodin sodium
D00921 Ceftazidime hydrate
D00921 Ceftazidime for injection
D00923 Ceftizoxime sodium
D02121 Ceftibuten hydrate
D01686 Cefteram pivoxil
D01686 Cefteram pivoxil tablets
D01686 Cefteram pivoxil fine granules
D00924 Ceftriaxone sodium hydrate
D01904 Cefpiramide sodium
D01401 Cefpirome sulfate
D01736 Cefbuperazone sodium
D00920 Cefpodoxime proxetil
D00920 Cefpodoxime proxetil tablets
D00920 Cefpodoxime proxetil for syrup
D01909 Cefminox sodium hydrate
D00911 Cefmetazole sodium
D00911 Cefmetazole sodium for injection
D01739 Cefmenoxime hydrochloride
D05026 Cefroxadine hydrate
D05026 Cefroxadine for syrup
D00914 Cefuroxime axetil
D00547 Sevoflurane
D01541 Cellulose acetate phthalate
D00115 Gelatin
D06426 Purified gelatin
D05279 Purified shellac
D06509 White shellac
D00016 L-Serine
D02743 Celmoleukin (genetical recombination)
D00093 Microcrystalline cellulose
D00093 Powdered cellulose
D00567 Celecoxib
D00538 Zonisamide
D00538 Zonisamide tablets
D01372 Zopiclone
D01372 Zopiclone tablets
D05282 Sorbitan sesquioleate
D00706 Zolpidem tartrate
D00706 Zolpidem tartrate tablets
D00096 D-Sorbitol
D00096 D-Sorbitol solution
D01264 Daunorubicin hydrochloride
D00047 Taurine
D01472 Tacalcitol hydrate
D01472 Tacalcitol lotion
D01472 Tacalcitol oinment
D00107 Tacrolimus hydrate
D00107 Tacrolimus capsules
D00660 Tazobactam
D02505 Tazobactam and piperacillin for injection
D00289 Danazol
D01024 Tamsulosin hydrochloride
D01024 Tamsulosin hydrochloride
D00966 Tamoxifen citrate
D02201 Talampicillin hydrochloride
D01084 Talc
D01925 Taltirelin hydrate
D01925 Taltirelin tablets
D01925 Taltirelin orally disintegrating tablets
D02038 Potassium carbonate
D00932 Precipitated calcium carbonate
D00932 Precipitated calcium carbonate tablets
D00932 Precipitated calcium carbonate fine granules
D01203 Sodium bicarbonate
D01203 Sodium bicarbonate injection
D05283 Dried sodium carbonate
D01780 Sodium carbonate hydrate
D01446 Magnesium carbonate
D00801 Lithium carbonate
D05286 Simple syrup
D02274 Dantrolene sodium hydrate
D01959 Tannic acid
D03339 Albumin tannate
D03285 Diphenhydramine tannate
D03258 Berberine tannate
D01522 Tiapride hydrochloride
D01522 Tiapride hydrochloride tablets
D00401 Thiamazole
D00401 Thiamazole tablets
D00713 Thiamylal sodium
D00713 Thiamylal sodium for injection
D02094 Thiamine chloride hydrochloride
D02094 Thiamine chloride hydrochloride powder
D02094 Thiamine chloride hydrochloride injection
D03277 Thiamine nitrate
D01341 Tiaramide hydrochloride
D01341 Tiaramide hydrochloride tablets
D05288 Thianthol
------ Compound thianthol and salicylic acid solution
D00714 Thiopental sodium
D00714 Thiopental sodium for injection
D00798 Thioridazine hydrochloride
D01091 Sodium thiosulfate hydrate
D01091 Sodium thiosulfate injection
D01028 Ticlopidine hydrochloride
D01028 Ticlopidine hydrochloride tablets
D00776 Tizanidine hydrochloride
D00083 Nitrogen
D01426 Tinidazole
D01495 Tipepidine hibenzate
D01495 Tipepidine hibenzate tablets
D02535 Timepidium bromide hydrate
D01039 Thymol
D00603 Timolol maleate
D00022 L-Tyrosine
D04798 Zinc oxide oil
D02151 Tulobuterol
D02151 Tulobuterol transdermal tapes
D01362 Tulobuterol hydrochloride
D02142 Teicoplanin
D00371 Theophylline
D01244 Tegafur
D00292 Dexamethasone
D06539 Dextran 40
D06539 Dextran 40 injection
D06540 Dextran 70
D03343 Dextran sulfate sodium sulfur 5
D03343 Dextran sulfate sodium sulfur 18
D00084 Dextrin
D00848 Dextromethorphan hydrobromide hydrate
D00958 Testosterone enanthate
D00958 Testosterone enanthate injection
D00959 Testosterone propionate
D00959 Testosterone propionate injection
D01240 Deslanoside
D01240 Deslanoside injection
D02749 Teceleukin (genetical recombination)
D02749 Teceleukin for injection (genetical recombination)
D00741 Tetracaine hydrochloride
D02122 Tetracycline hydrochloride
D01693 Dehydrocholic acid
D01693 Purified dehydrocholic acid
D01693 Dehydrocholic acid for injection
D01186 Deferoxamine mesilate
D01827 Teprenone
D01827 Teprenone capsules
D00290 Demethylchlortetracycline hydrochloride
D01119 Temocapril hydrochloride
D01119 Temocapril hydrochloride tablets
D06067 Temozolomide
D06067 Temozolomide capsules
D06067 Temozolomide for injection
D02219 Terbinafine hydrochloride
D02219 Terbinafine hydrochloride tablets
D02219 Terbinafine hydrochloride solution
D02219 Terbinafine hydrochloride spray
D02219 Terbinafine hydrochloride cream
D00688 Terbutaline sulfate
D00627 Telmisartan
D00627 Telmisartan tablets
D09743 Telmisartan and amlodipine besylate tablets
D09219 Telmisartan and hydrochlorothiazide tablets
D05253 Wheat starch
D05254 Rice starch
D05297 Corn starch
D05318 Potato starch
D05874 Sodium starch glycolate
D06510 Freeze-dried smallpox vaccine
D06511 Freeze-dried smallpox vaccine prepared in cell culture
D00608 Doxazosin mesilate
D00608 Doxazosin mesilate tablets
D01872 Doxapram hydrochloride hydrate
D02129 Doxycycline hydrochloride hydrate
D02129 Doxycycline hydrochloride tablets
D01309 Doxifluridine
D01309 Doxifluridine capsules
D01275 Doxorubicin hydrochloride
D01275 Doxorubicin hydrochloride for injection
D02332 Tocopherol
D01406 Tocopherol calcium succinate
D01735 Tocopherol acetate
D01530 Tocopherol nicotinate
D01996 Tosufloxacin tosilate hydrate
D01996 Tosufloxacin tosilate tablets
D02165 Docetaxel hydrate
D02165 Docetaxel injection
D02165 Docetaxel for injection
D05034 Todralazine hydrochloride hydrate
D00670 Donepezil hydrochloride
D00670 Donepezil hydrochloride tablets
D00670 Donepezil hydrochloride fine granules
D00633 Dopamine hydrochloride
D00633 Dopamine hydrochloride injection
D01254 Tofisopam
D00632 Dobutamine hydrochloride
D00063 Tobramycin
D00063 Tobramycin injection
D02027 Tranilast
D02027 Tranilast capsules
D02027 Tranilast fine granules
D02027 Tranilast for syrup
D02027 Tranilast ophthalmic solution
D01136 Tranexamic acid
D01136 Tranexamic acid tablets
D01136 Tranexamic acid capsules
D01136 Tranexamic acid injection
D01220 Trapidil
D01355 Tramadol hydrochloride
D00387 Triazolam
D00385 Triamcinolone
D00983 Triamcinolone acetonide
D00386 Triamterene
D00736 Trientine hydrochloride
D00736 Trientine hydrochloride (JAN/USP)
------ Dental triozinc paste
D00388 Triclofos sodium
D00388 Triclofos sodium syrup
D00658 Trichlormethiazide
D00658 Trichlormethiazide tablets
D02143 Trichomycin
D00020 L-Tryptophan
D00787 Trihexyphenidyl hydrochloride
D00787 Trihexyphenidyl hydrochloride tablets
D01836 Doripenem hydrate
D01836 Doripenem for injection
D00392 Trimethadione
D01606 Trimetazidine hydrochloride
D01606 Trimetazidine hydrochloride tablets
D05037 Trimetoquinol hydrochloride hydrate
D01500 Trimebutine maleate
D00653 Dorzolamide hydrochloride
D00653 Dorzolamide hydrochloride ophthalmic solution
D08493 Dorzolamide hydrochloride and timolol maleate ophthalmic solution
D00381 Tolnaftate
D00381 Tolnaftate solution
D00380 Tolbutamide
D00380 Tolbutamide tablets
D01507 Tolperisone hydrochloride
D00041 L-Threonine
------ Trehalose hydrate
D01365 Trepibutone
D01277 Droxidopa
D01277 Droxidopa capsules
D01277 Droxidopa fine granules
D01306 Troxipide
D01306 Troxipide tablets
D01306 Troxipide fine granules
D00397 Tropicamide
D00308 Droperidol
D00090 Thrombin
D01745 Domperidone
D00202 Nystatin
D01111 Nateglinide
D01111 Nateglinide tablets
D00432 Nadolol
D00743 Naphazoline hydrochloride
D01021 Naphazoline nitrate
------ Naphazoline and chlorpheniramine solution
D01670 Nafamostat mesilate
D01674 Naftopidil
D01674 Naftopidil tablets
D01674 Naftopidil orally disintegrating tablets
D00425 Nabumetone
D00425 Nabumetone tablets
D00118 Naproxen
D00183 Nalidixic acid
D03245 Nartograstim (genetical recombination)
D03245 Nartograstim for injection (genetical recombination)
D01340 Naloxone hydrochloride
D05239 White ointment
D00617 Nicardipine hydrochloride
D00617 Nicardipine hydrochloride injection
D00049 Nicotinic acid
D00049 Nicotinic acid injection
D00036 Nicotinamide
D01291 Nicomol
D01291 Nicomol tablets
D01810 Nicorandil
D00440 Nizatidine
D00440 Nizatidine capsules
D00004 Carbon dioxide
D01754 Niceritrol
D01290 Nicergoline
D01290 Nicergoline tablets
D01290 Nicergoline powder
D00531 Nitrazepam
D00629 Nitrendipine
D00629 Nitrendipine tablets
D00515 Nitroglycerin tablets
D00437 Nifedipine
D00437 Nifedipine extended-release capsules
D00437 Nifedipine fine granules
D00437 Nifedipine enteric fine granules
D00111 Lactic acid

Name of this hierarchy: Drugs Listed in the Japanese Pharmacopoeia
KEGG BRITE hierarchy br08311
